MNXR168498: reaction in the MetaNetX namespace

Reaction: a 1-acyl-2-dodecanoyl-sn-glycero-3-phosphate (MNXM101264) + CoA (MNXM727276) = dodecanoyl-CoA (MNXM1092909) + a 1-acyl-sn-glycero-3-phosphate (MNXM728506)
Not balanced or not checked.
Compounds:
- a 1-acyl-2-dodecanoyl-sn-glycero-3-phosphate (MNXM101264; chebi:64865), C16H28O8P*, charge -2, SMILES [*]C(=O)OC[C@H](COP(=O)([O-])[O-])OC(=O)CCCCCCCCCCC
- CoA (MNXM727276; chebi:57287), C21H32N7O16P3S, charge -4, SMILES CC(C)(COP(=O)([O-])OP(=O)([O-])OC[C@H]1O[C@@H](N2C=NC3=C2N=CN=C3N)[C@H](O)[C@@H]1OP(=O)([O-])[O-])[C@@H](O)C(=O)NCCC(=O)NCCS
- dodecanoyl-CoA (MNXM1092909; chebi:57375), C33H54N7O17P3S, charge -4, SMILES CCCCCCCCCCCC(=O)SCCNC(=O)CCNC(=O)[C@H](O)C(C)(C)COP(=O)([O-])OP(=O)([O-])OC[C@H]1O[C@@H](N2C=NC3=C2N=CN=C3N)[C@H](O)[C@@H]1OP(=O)([O-])[O-]
- a 1-acyl-sn-glycero-3-phosphate (MNXM728506; chebi:57970), C4H6O7P*, charge -2, SMILES [*]C(=O)OC[C@@H](O)COP(=O)([O-])[O-]

The same reaction in each source database:
- Rhea 44304: a 1-acyl-sn-glycero-3-phosphate + dodecanoyl-CoA = a 1-acyl-2-dodecanoyl-sn-glycero-3-phosphate + CoA
